Mineralocorticoid Receptor in Salt-Sensitive Hypertension and Renal Injury
The Mineralocorticoid Receptor in Salt-Sensitive Hypertension and Renal Injury. Nobuhiro Ayuzawa, et al. J Am Soc Nephrol. 2021 Feb;32(2):279-289. PMC8054893, F3

Putative mechanism of salt-sensitive hypertension in primary aldosteronism. Cell type–specific mechanisms of sodium reabsorption are mediated by MR in the ASDN. Classically, aldosterone activates the MR-ENaC pathway in principal cells (PCs) of the connecting tubules (CNTs) and cortical collecting ducts (CCDs) to reabsorb sodium and secrete potassium. The interaction between aldosterone and MR in PCs is guaranteed by 11β-HSD2 that converts glucocorticoids to inactive metabolites. NCC expressed in DCT is directly activated by AngII and hypokalemia, which is induced by the aldosterone-induced activation of MR-ENaC in PCs. In β-ICs in the CNTs and CCDs, AngII induces dephosphorylation of MR, which increases affinity of ligands, and resultantly causes MR activation, leading to upregulation of pendrin. In addition, metabolic alkalosis, which is induced by activation of MR-ENaC in PCs, directly induces pendrin upregulation in β-ICs. The contrasting activation of NCC and pendrin induced by aldosterone excess, in a coordinated manner, mediates sodium chloride reabsorption, leading to the development of salt-sensitive hypertension. P, phosphorylation of MR; ROMK, renal outer medullary potassium.
